Known functions of FMDV structural proteins on immune escape
Molecular Mechanisms of Immune Escape for Foot-and-Mouth Disease Virus. Bo Yang, et al. Pathogens. 2020 Sep;9(9):729. PMC7558374, Figure 2

Known functions of FMDV structural proteins on immune escape. Red or yellow arrow: activation of downstream protein. Red or yellow line with vertical stub: inhibition of downstream proteins. The capsid protein of FMDV mainly targets IFN signal pathway, NF-κB pathway, JAK-STAT pathway, MAPK pathway, autophagy-related pathway and host transcription-related protein. FMDV VP0 and VP3 reduce the expression of junction protein VISA at the transcriptional or protein level. FMDV VP0 and VP1 can directly or indirectly target IRF3 to inhibit interferon production. VP3 proteins inhibit JAK-STAT signaling pathway, thus inhibiting ISGs production. FMDV protein VP2 can promote virus replication by regulating autophagy. PCBP2: poly (rC) binding protein 2; NME1: nucleoside diphosphate kinase 1; HSPB1: heat shock protein family B [small] member 1; Sorcin: soluble resistance-related calcium binding protein; TPL2: tumor progression locus 2; RPSA: ribosomal protein SA; JAK1: janus kinase 1.

Automatic matches of the figure's words to Homo sapiens gene names (unchecked): IFNG, JAK1, PCBP2, RPSA, TRAF3, IRF9, TANK, TRAF2, STAT1, TBK1, STAT2, IRF3
